7-methylsulfinylheptyl glucosinolate (cpd26626) in ModelSEED biochemistry

formula C15H28NO10S3, charge -1, mass 479.0; SMILES CS(=O)CCCCCCC/C(=N/OS(=O)(=O)[O-])S[C@@H]1O[C@H](CO)[C@@H](O)[C@H](O)[C@H]1O; InChIKey LQZALQLZOQQFGM-WSDYKABSSA-M

Synonyms: 7-(methylsulfinyl)heptyl-glucosinolate; beta-D-glucopyranose, 1-thio-, 1-[8-(methylsulfinyl)-N-(sulfooxy)octanimidate]; glucoibarin

MetaCyc CPDQT-295

Formed in:
- 7-Methylthioheptyl glucosinolate <=> 7-methylsulfinylheptyl glucosinolate (rxn27063)
- NADPH + O2 + H+ + 7-Methylthioheptyl glucosinolate => H2O + NADP + 7-methylsulfinylheptyl glucosinolate (rxn42226)